Organism: Homo sapiens
Type: enzyme
EC: 2.8.2.21
Location: Golgi apparatus membrane; Single-pass type II membrane protein
General function: Involved in sulfotransferase activity
Specific function: Sulfotransferase that utilizes 3'-phospho-5'-adenylyl sulfate (PAPS) as sulfonate donor to catalyze the transfer of sulfate to position 6 of galactose (Gal) residues of keratan. Has a preference for sulfating keratan sulfate, but it also transfers sulfate to the unsulfated polymer. The sulfotransferase activity on sialyl LacNAc structures is much higher than the corresponding desialylated substrate, and only internal Gal residues are sulfated. May function in the sulfation of sialyl N-acetyllactosamine oligosaccharide chains attached to glycoproteins. Participates in biosynthesis of selectin ligands. Selectin ligands are present in high endothelial cells (HEVs) and play a central role in lymphocyte homing at sites of inflammation.
Domains: Sulfotransfer_1 (PF00685)

Pathways
Glycosaminoglycan biosynthesis - keratan sulfate (map00533)

Associated metabolites
N-Acetyllactosamine; Keratan; Phosphoadenosine phosphosulfate; Adenosine 3',5'-diphosphate

Gene Ontology
Biological process: inflammatory response; keratan sulfate biosynthetic process; galactose metabolic process; polysaccharide metabolic process
Cellular component: Golgi membrane; integral to membrane
Component: membrane; cell part; organelle membrane; golgi membrane
Function: sulfotransferase activity; transferase activity, transferring sulfur-containing groups; catalytic activity; transferase activity
Molecular function: keratan sulfotransferase activity
Process: carbohydrate metabolic process; primary metabolic process; metabolic process

References
PMID 15489334, PMID 9405439, PMID 9639683, PMID 10049591, PMID 10642612, PMID 10330415, PMID 11310842

Protein: Carbohydrate sulfotransferase 1 (gene CHST1, UniProt O43916, HMDBP00348, locus 11p11.2); also called GST-1, Galactose/N-acetylglucosamine/N-acetylglucosamine 6-O-sulfotransferase 1, KS6ST, KSGal6ST, KSST, Keratan sulfate Gal-6 sulfotransferase